TBC1D23
Organism: Homo sapiens

Complexes listed under this subunit:
1. TBC1D23 x2 [PDB; PDB:6jm5]
2. FAM91A1 x2, TBC1D23 x2 [PDB; PDB:8jj9]